Aryl hydrocarbon receptor activation leading to lung cancer through AHR-ARNT toxicity pathway
Adverse outcome pathway 417, AOP-Wiki. Short name: AHR activation leading to lung cancer via AHR-ARNT tox path

Events in order:
1. Molecular initiating event: Activation, AhR [molecular level]
2. Key event: Altered gene expression, AHR nuclear translocator (ARNT)-dependent pathway [molecular level]
3. Key event: Increased, Reactive metabolites production [cellular level]
4. Key event: Increased, DNA damage and mutation [cellular level]
5. Adverse outcome: Lung cancer [organ level]

Evidence for chemical initiation (Activation, AhR):
The AHR can be activated by several structurally diverse chemicals, but binds preferentially to planar halogenated aromatic hydrocarbons and polycyclic aromatic hydrocarbons. Dioxin-like compounds (DLCs), which include polychlorinated dibenzo-p-dioxins (PCDDs), polychlorinated dibenzofurans (PCDFs) and certain polychlorinated biphenyls (PCBs), are among the most potent AHR ligands[38]. Only a subset of PCDD, PCDF and PCB congeners has been shown to bind to the AHR and cause toxic effects to those elicited by TCDD. Until recently, TCDD was considered to be the most potent DLC in birds[39]; however, recent reports indicate that 2,3,4,7,8-pentachlorodibenzofuran (PeCDF) is more potent than TCDD in some species of birds.[40][13][41][21][42][43] When screened for their ability to induce aryl hydrocarbon hydroxylase (AHH) activity, dioxins with chlorine atoms at a minimum of three out of the four lateral ring positions, and with at least one non-chlorinated ring position are the most active[44]. Of the dioxin-like PCBs, non-ortho congeners are the most toxicologically active, while mono-ortho PCBs are generally less potent[45][9]. Chlorine substitution at ortho positions increases the energetic costs of assuming the coplanar conformation required for binding to the AHR [45]. Thus, a smaller proportion of mono-ortho PCB molecules are able to bind to the AHR and elicit toxic effects, resulting in reduced potency of these congeners. Other PCB congeners, such as di-ortho substituted PCBs, are very weak AHR agonists and do not likely contribute to dioxin-like effects [9].
- Contrary to studies of birds and mammals, even the most potent mono-ortho PCBs bind to AhRs of fishes with very low affinity, if at all (Abnet et al 1999; Doering et al 2014; 2015; Eisner et al 2016; Van den Berg et al 1998).
The role of the AHR in mediating the toxic effects of planar hydrophobic contaminants has been well studied, however the endogenous role of the AHR is less clear [1]. Some endogenous and natural substances, including prostaglandin PGG2 and the tryptophan derivatives indole-3-carbinol, 6-formylindolo[3,2-b]carbazole (FICZ) and kynurenic acid can bind to and activate the AHR. [6][46][47][48][49] The AHR is thought to have important endogenous roles in reproduction, liver and heart development, cardiovascular function, immune function and cell cycle regulation [50][38][51][52][53][54][46][55][56][57] and activation of the AHR by DLCs may therefore adversely affect these processes.